Reaction class: C1x-C1y:*-C8y:C1x+C1y-C1b+C1y; C1y-C1y:C8y+O2x+*+*-*+*+O1a+O2x:C1x-C1y; C1z-C5a:O2x-*:C1a+C1x+O2x-C1a+C1b+O5a; C8y-C8y:C1y+*-*+C1y:C8y+C8y-C8y+C8y; O2x-O2x:C1z+*-*+C1y:C8y-C8y; O2x-O5a:C1y-*:C1z-C5a
KEGG reaction class RC03158 (atom-type changes at the reaction centre, the different atoms and the matched atoms)

Substrate-product pairs
* 1'-Hydroxyversicolorone / (1'S,5'S)-Averufin

Reactions
* (1'S,5'S)-Averufin + NADPH + H+ + Oxygen <=> 1'-Hydroxyversicolorone + NADP+ + H2O (R10476)

Pathways
* Aflatoxin biosynthesis (rn00254)
* Metabolic pathways (rn01100)
* Biosynthesis of secondary metabolites (rn01110)

Orthologs
* averufin monooxygenase [EC:1.14.-.-] (K24440)
